MtlR regulon
Bacillus subtilis subsp. subtilis str. 168, RegPrecise 3

Biological process: Mannitol utilization
Effector: MtlA, mannitol-specific enzyme IICB PTS component; HPr, phosphocarrier protein
Regulator family: BglG
Regulator locus tag: BSU04160
Regulog: MtlR - Bacillales
Regulator type: Transcription factor
Regulation mode: activator
Size: 4 genes in 2 operons
Method: comparative genomics reconstruction; positions are relative to the first gene's start codon

Regulated operons:
- mtlA-mtlF-mtlD. Site: TTGTCACA-(4)-TGTGCCAA at -144 (score 7.6). Genes: mtlA (BSU03981): PTS system, mannitol-specific IIC component (EC 2.7.1.69) / PTS system, mannitol-specific IIB component (EC 2.7.1.69); mtlF (BSU03982): PTS system, mannitol-specific IIA component (EC 2.7.1.69); mtlD (BSU03990): Mannitol-1-phosphate 5-dehydrogenase (EC 1.1.1.17).
- mtlR. Site: TTGTCACA-(6)-AGTGCCAA at -150 (score 7.8). Genes: mtlR (BSU04160): Transcriptional activator of mannitol metabolism, BglG family.
